Increase, Vitellogenin synthesis in liver leads to Increase, Plasma vitellogenin concentrations
Key event relationship 336, AOP-Wiki
Upstream event: Increase, Vitellogenin synthesis in liver
Downstream event: Increase, Plasma vitellogenin concentrations

Part of:
- Estrogen receptor agonism leading to reproductive dysfunction (AOP 29)
- Estrogen receptor agonism leading to reduced survival and population growth due to renal failure (AOP 536)
- Estrogen receptor agonism leads to reduced fecundity via increased vitellogenin in the liver (AOP 537)

Biological plausibility:
Original text - unknown contributor
High level of physiological plausibility in fish.
Added by C. Baettig on June 24, 2024
The liver is the primary source of VTG synthesis and production and after it is synthesized it is secreted into the blood (Wallace, 1985). Vitellogenin transcription and translation results in protein production, although there is a delay between expression of vtg and actual production/detection of VTG (e.g., Korte et al. 2000).

Empirical evidence:
- In male tilapia, 48 hours after 17β-estradiol (E2) treatment, vtg hepatic mRNA expression was elevated as was plasma VTG (Davis et al., 2008).
- In time course studies an increase in vtg mRNA synthesis precedes increases in plasma VTG concentration. For example, a study using male fathead minnows injected with E2, vtg mRNA was detected in the liver within 4 hours, reached a maximum around 48 hours, and returned to normal levels after 6 days. Plasma VTG was detectable within 16 hours of treatment, reached maximum levels at about 72 hours, and did not return to normal levels for at least 18 days (Korte et al., 2000).
- Similar results were observed in a flow-through experiment using sheepshead minnows exposed to E2 and p-nonylphenol. A dose dependent increase in hepatic vtg mRNA initially occurred followed by plasma VTG increase. Their results further supported that hepatic vtg mRNA rapidly diminishes after termination of estrogenic exposure, but plasma VTG clearance is concentration and time dependent (Hemmer et al., 2002).
- Bowman et al. (2000) also found a time lag between vtg, which was elevated after 4 hours while induction of plasma VTG wasn’t detected until 24 hours in male sheepshead minnows injected with E2.
- During waterborne exposures to 17α-ethinylestradiol (EE2), male fathead minnows showed a strong increase of vtg mRNA within 3 days (first sampling time point in the study), which remained elevated for the entirety of the 35-day exposure. Although plasma VTG was first detectable on day 3 it did not significantly increase until day 14 further illustrating the lag between vtg mRNA and plasma increase (Schmid et al., 2002).
- In male fathead minnows exposed to E2 and FC-10 diol for 21 days, expression of hepatic vtg was significantly increased as was the plasma VTG (Ankley et al. in prep).

Uncertainties and inconsistencies:
There are no known inconsistencies between these KERs which are not readily explained on the basis of the expected dose, temporal, and incidence relationships between these two KERs. This applies across a significant body of literature in which these two KEs have been measured.

Response-response relationship:
Models and statistical relationships that define quantitative relationships between circulating E2 concentrations and circulating VTG concentrations have been developed (Ankley et al., 2008; Li et al., 2011; Murphy et al., 2009; Murphy et al., 2005). However, much of this work has focused on decreased VTG as a function of decreased E2, rather than induction.

Time scale:
Due to the timeline between induction of mRNA transcription, translation, and the appearance of protein in plasma, as well as variable rates of uptake of VTG from plasma into oocytes, a precise quantitative relationship describing all steps of vitellogenesis transcription/translation has not been described.
However, studies in fish suggest that that the temporal lag between mRNA transcription and increased plasma concentrations takes place within 24 hours. For example, in fish injected with E2 there is generally an increase of vtg mRNA beginning around 4 hours whereas plasma VTG isn’t measurable until 16-24 hours (Bowman et al., 2000; Korte et al., 2000). Additionally, in waterborne exposure of estrone (E1) in juvenile rainbow trout, elevated vtg mRNA occurred on day 4 of exposure while plasma VTG was elevated on day 5 (Osachoff et al., 2016).

Feedback loops:
There is no known feedback as plasma VTG does not appear to regulate expression levels in the liver.

Taxonomic applicability:
Taxonomic applicability: Oviparous vertebrates synthesize yolk precursor proteins that are transported in the circulation for uptake by developing oocytes. Many invertebrates also synthesize vitellogenins that are taken up into developing oocytes via active transport mechanisms. However, invertebrate vitellogenins are transported in hemolymph or via other transport mechanisms rather than plasma.
Life stage: This KER is applicable to all life stages following the differentiation of the liver. Embryos prior to liver differentiation should not be included.
Sex: This KER is applicable to both sexes. However, as males do not have the ability to clear plasma VTG via uptake into the oocytes the outcome is more likely to be problematic in males. Therefore, this KER has more relevance in males both in the context of monitoring for exogenous estrogens and potential biological consequences of elevated VTG.

References:
- Ankley, G. T., Miller, D. H., Jensen, K. M., Villeneuve, D. L., & Martinović, D. (2008). Relationship of plasma sex steroid concentrations in female fathead minnows to reproductive success and population status. Aquatic Toxicology, 88(1), 69-74. https://doi.org/https://doi.org/10.1016/j.aquatox.2008.03.005
- Bowman, C. J., Kroll, K. J., Hemmer, M. J., Folmar, L. C., & Denslow, N. D. (2000). Estrogen-induced vitellogenin mRNA and protein in sheepshead minnow (Cyprinodon variegatus). General and Comparative Endocrinology, 120(3), 300-313.
- Davis, L. K., Pierce, A. L., Hiramatsu, N., Sullivan, C. V., Hirano, T., & Grau, E. G. (2008). Gender-specific expression of multiple estrogen receptors, growth hormone receptors, insulin-like growth factors and vitellogenins, and effects of 17β-estradiol in the male tilapia (Oreochromis mossambicus). General and Comparative Endocrinology, 156(3), 544-551.
- Hemmer, M. J., Bowman, C. J., Hemmer, B. L., Friedman, S. D., Marcovich, D., Kroll, K. J., & Denslow, N. D. (2002). Vitellogenin mRNA regulation and plasma clearance in male sheepshead minnows,(Cyprinodon variegatus) after cessation of exposure to 17β-estradiol and p-nonylphenol. Aquatic Toxicology, 58(1-2), 99-112.
- Korte, J. J., Kahl, M. D., Jensen, K. M., Pasha, M. S., Parks, L. G., LeBlanc, G. A., & Ankley, G. T. (2000). Fathead minnow vitellogenin: Complementary DNA sequence and messenger RNA and protein expression after 17β‐estradiol treatment. Environmental Toxicology and Chemistry: An International Journal, 19(4), 972-981.
- Li, Z., Kroll, K. J., Jensen, K. M., Villeneuve, D. L., Ankley, G. T., Brian, J. V., Sepúlveda, M. S., Orlando, E. F., Lazorchak, J. M., Kostich, M., Armstrong, B., Denslow, N. D., & Watanabe, K. H. (2011). A computational model of the hypothalamic - pituitary - gonadal axis in female fathead minnows (Pimephales promelas) exposed to 17α-ethynylestradiol and 17β-trenbolone. BMC Systems Biology, 5(1), 63. https://doi.org/10.1186/1752-0509-5-63
- Murphy, C. A., Rose, K. A., Rahman, M. S., & Thomas, P. (2009). Testing and applying a fish vitellogenesis model to evaluate laboratory and field biomarkers of endocrine disruption in Atlantic croaker (Micropogonias undulatus) exposed to hypoxia. Environmental toxicology and chemistry, 28(6), 1288-1303. https://doi.org/https://doi.org/10.1897/08-304.1
- Murphy, C. A., Rose, K. A., & Thomas, P. (2005). Modeling vitellogenesis in female fish exposed to environmental stressors: predicting the effects of endocrine disturbance due to exposure to a PCB mixture and cadmium. Reproductive Toxicology, 19(3), 395-409. https://doi.org/https://doi.org/10.1016/j.reprotox.2004.09.006
- Osachoff, H. L., Brown, L. L. Y., Tirrul, L., van Aggelen, G. C., Brinkman, F. S. L., & Kennedy, C. J. (2016). Time course of hepatic gene expression and plasma vitellogenin protein concentrations in estrone-exposed juvenile rainbow trout (Oncorhynchus mykiss). Comparative Biochemistry and Physiology Part D: Genomics and Proteomics, 19, 112-119. https://doi.org/https://doi.org/10.1016/j.cbd.2016.02.002
- Schmid, T., Gonzalez-Valero, J., Rufli, H., & Dietrich, D. R. (2002). Determination of vitellogenin kinetics in male fathead minnows (Pimephales promelas). Toxicology Letters, 131(1), 65-74. https://doi.org/https://doi.org/10.1016/S0378-4274(02)00043-7
- Wallace, R. A. (1985). Vitellogenesis and oocyte growth in nonmammalian vertebrates. Oogenesis, 127-177.